SH3GL1P2 (Homo sapiens): relations recorded in Comparative Toxicogenomics Database

SH3GL1P2 is affected by benzo[a]pyrene diol epoxide I [PMID 20382639]; butanal [PMID 26079696].